# Two pore domain potassium channel (TC 1.A.1.8)
Organism: Homo sapiens
Source: UniProt family, family

Members (15):
1. KCNK1, KCNK10, KCNK12, KCNK13, KCNK15, KCNK16, KCNK17, KCNK18, KCNK2, KCNK3, KCNK4, KCNK5, KCNK6, KCNK7, KCNK9